Pyridoxine 5'-phosphate biosynthesis in Mannheimia succiniciproducens (strain KCTC 0769BP / MBEL55E)

Class: Cofactor biosynthesis

Sub-pathway: pyridoxine 5'-phosphate from D-erythrose 4-phosphate
Step 3 of 5: Phosphoserine aminotransferase, gene serC (MS1573), UniProt Q65S80, EC 2.6.1.52
  O-phospho-L-serine + 2-oxoglutarate = 3-phosphooxypyruvate + L-glutamate [RHEA:14329]
  4-(phosphooxy)-L-threonine + 2-oxoglutarate = (R)-3-hydroxy-2-oxo-4-phosphooxybutanoate + L-glutamate [RHEA:16573]
  Cofactors: pyridoxal 5'-phosphate
  Location: Cytoplasm
  Function: Catalyzes the reversible conversion of 3-phosphohydroxypyruvate to phosphoserine and of 3-hydroxy-2-oxo-4-phosphonooxybutanoate to phosphohydroxythreonine.
  Evidence for the pathway: by sequence model
